Participants:
- sitosterol: CHEBI:27693; formula C29H50O, charge 0; SMILES CC[C@H](CC[C@@H](C)[C@H]1CC[C@H]2[C@@H]3CC=C4C[C@@H](O)CC[C@]4(C)[C@H]3CC[C@]12C)C(C)C
- reduced [NADPH--hemoprotein reductase]: GENERIC:11964; reactive part FMNH2 (CHEBI:57618)
- O2 [dioxygen]: CHEBI:15379; formula O2, charge 0; SMILES O=O
- (22S)-22-hydroxysitosterol [(22S)-hydroxysitosterol]: CHEBI:187980; formula C29H50O2, charge 0; SMILES CC[C@H](C[C@H](O)[C@@H](C)[C@H]1CC[C@H]2[C@@H]3CC=C4C[C@@H](O)CC[C@]4(C)[C@H]3CC[C@]12C)C(C)C
- oxidized [NADPH--hemoprotein reductase]: GENERIC:11965; reactive part FMN (CHEBI:58210)
- H2O [water]: CHEBI:15377; formula H2O, charge 0; SMILES O
- H(+) [hydron]: CHEBI:15378; formula H, charge 1; SMILES [H+]
Reaction SMILES (left to right): [H][C@@]12C/C=C3/C[C@@H](O)CC[C@]3(C)[C@@]1([H])CC[C@@]1(C)[C@@]2([H])CC[C@]1([H])[C@H](C)CC[C@@H](CC)C(C)C.CC1=C(C)C=C2C(=C1)NC1=C(NC(=O)NC1=O)N2C[C@H](O)[C@H](O)[C@H](O)COP(=O)([O-])[O-].O=O>>[H][C@@]12C/C=C3/C[C@@H](O)CC[C@]3(C)[C@@]1([H])CC[C@@]1(C)[C@@]2([H])CC[C@]1([H])[C@H](C)[C@@H](O)C[C@@H](CC)C(C)C.CC1=C(C)C=C2C(=C1)/N=C1/C(=O)[N-]C(=O)N=C1N2C[C@H](O)[C@H](O)[C@H](O)COP(=O)([O-])[O-].[H]O[H].[H+]
Status: approved, chemically balanced.

Enzymes curated in Swiss-Prot (1 proteins, 1 organisms):
- Arabidopsis thaliana (Mouse-ear cress): CYP90B1, Steroid (22S)-hydroxylase (O64989; physiological direction left-to-right; experimental; PMID:16460510)

Literature: PMID:16960392, PMID:16460510

These participants make up RHEA:70071: sitosterol + reduced [NADPH--hemoprotein reductase] + O2 = (22S)-22-hydroxysitosterol + oxidized [NADPH--hemoprotein reductase] + H2O + H(+)
Gene Ontology function: GO:0160191 steroid 22S-hydroxylase activity
Cross-references: MetaCyc RXN-7876
Specific form of: a C29-steroid + reduced [NADPH--hemoprotein reductase] + O2 = a (22S)-22-hydroxy C29-steroid + oxidized [NADPH--hemoprotein reductase] + H2O + H(+) (RHEA:70067)
